Caption: Mutations in the NF1 gene and mutations in the BRAF V600E gene together contribute to glomus tumor development through RAS‐MAPK. On the basis of germline mutations, somatic mutations in NF1 resulted in reduced expression of neurofibrillary proteins and enhanced RAS pathway activity, and mutations in BRAF V600E resulted in enhanced RAS pathway activity
Paper: The Molecular Mechanism and Therapeutic Progress in Glomus Tumor. Zhi Cheng Jiang, et al. Cancer Med. 2026 Feb;15(2). PMC12907513, F1
Pathway figure: Mutations in the NF1 gene and mutations in the BRAF V600E gene together contribute to glomus tumor development through RAS‐MAPK
